MNXR198686: UDP-alpha-D-glucose:N-acetyl-alpha-D-glucosaminyl-diphospho-ditrans,octacis-undecaprenol beta-1,3-glucosyltransferase

Reaction: UDP + beta-D-Glc-(1->3)-alpha-D-GlcNAc-diphospho-ditrans,octacis-undecaprenol + H(+) = N-Acetyl-D-glucosaminyldiphosphoundecaprenol + UDP-alpha-D-glucose
Mass and charge balanced.
EC numbers: 2.4.1.305 (UDP-Glc:alpha-D-GlcNAc-glucosaminyl-diphosphoundecaprenol beta-1,3-glucosyltransferase)

The same reaction in each source database:
- KEGG R10434 (UDP-alpha-D-glucose:N-acetyl-alpha-D-glucosaminyl-diphospho-ditrans,octacis-undecaprenol beta-1,3-glucosyltransferase): UDP-glucose + N-Acetyl-D-glucosaminyldiphosphoundecaprenol <=> UDP + beta-D-Glc-(1->3)-alpha-D-GlcNAc-diphospho-ditrans,octacis-undecaprenol
